# Nuclear exosome targeting complex
Organism: Homo sapiens
Source: HGNC, mainclass

Members (3):
- MTREX, RBM7, ZCCHC8